Respiratory nitrate reductase 2 beta chain (narY, b1467, UniProt P19318)

Organism: Escherichia coli K-12 MG1655
EC: 1.7.5.1
Location: Cell membrane; Peripheral membrane protein
General function: Involved in iron-sulfur cluster binding
Specific function: This is a second nitrate reductase enzyme which can substitute for the NRA enzyme and allows E.coli to use nitrate as an electron acceptor during anaerobic growth. The beta chain is an electron transfer unit containing four cysteine clusters involved in the formation of iron-sulfur centers. Electrons are transferred from the gamma chain to the molybdenum cofactor of the alpha subunit

Reactions
Nitrite + Acceptor + Water <=> Nitrate + Reduced acceptor
2 Ferricytochrome c + Nitrite + Water <=> Nitrate + 2 Ferrocytochrome c + 2 Hydrogen ion
Nitrate + cytochrome c nitrite reductase <=> Nitrite + cytochrome c nitrite reductase + Water
Selenate + 2 Hydrogen ion + 2 Electron => Selenite + Water
Nitrate + 2 Hydrogen ion + a menaquinol => Nitrite + Water + a menaquinone
2 Hydrogen ion + Menaquinol 8 + Nitrate => Water + Menaquinone 8 + Nitrite + 2 Hydrogen ion

Pathways
Microbial metabolism in diverse environments (ec01120); Nitrogen metabolism (ec00910)

Metabolites
Ferricytochrome c; Ferrocytochrome c; Hydrogen ion; Menaquinol 8; Nitrate; Nitrite; Selenate; Selenite; Ubiquinol-8; Ubiquinone-8; Water

Gene Ontology
Component: macromolecular complex; nitrate reductase complex; protein complex
Function: catalytic activity; nitrate reductase activity; oxidoreductase activity; oxidoreductase activity, acting on other nitrogenous compounds as donors
Process: metabolic process; nitrate metabolic process; nitrogen compound metabolic process; oxidation reduction

References
PMID 9097039, PMID 2233673, PMID 9278503, PMID 16738553